Possible Homo sapiens genes, matched automatically to the figure's text: HGF, FLT3, GRB2, RET, BCR, PDK1

Caption: Current targeted therapies for inhibiting MAPK signaling pathway in non-GIST STS. Adapted from “Ras Pathway”, by BioRender.com (2024). Retrieved from https://app.biorender.com/biorender-templates
Paper: MAPK-targeted therapies in non-gastrointestinal stromal tumor soft tissue sarcomas: current landscape and future directions. Ouissam Al Jarroudi, et al. Front Oncol. 2025;15(NA). PMC12404982, F2
Pathway figure: Current targeted therapies for inhibiting MAPK signaling pathway in non-GIST STS
